Possible Homo sapiens genes, matched automatically to the figure's text: RICTOR, MTOR, IRS1, PIK3R3, PIK3R6, MAPKAP1, PIK3CG, IRS2, AKT3, IRS4, AKT2, AKT1, PIK3CA, MLST8, PDK1, PIK3R4, PIK3CB, PIK3CD, PIK3R5, TBC1D4, SLC2A4

Caption: Insulin-mediated Akt signaling. Insulin binding to insulin receptor induces Akt activation through IRS/PI3K pathway. mTORC2 also activates Akt. Activated Akt regulates various biological functions such as cell survival and proliferation, protein synthesis, glycogen synthesis, sodium transport, and glucose uptake through translocation of GLUT4. IR: insulin receptor, IRS: insulin receptor substrate, PI3K: phosphatidylinositol 3-kinase, PDK1: phosphoinositide-dependent protein kinase 1, and mTORC2: mammalian target of rapamycin complex 2.
Paper: Roles of Akt and SGK1 in the Regulation of Renal Tubular Transport. Nobuhiko Satoh, et al. Biomed Res Int. 2015;2015:971697. PMC4600925, F2
Pathway figure: Insulin-mediated Akt signaling
